Pathway figure: RIG-I–like receptor directs antiviral responses to a bunyavirus and is antagonized by virus-induced blockade of TRIM25-mediated ubiquitination
Paper: A RIG-I–like receptor directs antiviral responses to a bunyavirus and is antagonized by virus-induced blockade of TRIM25-mediated ubiquitination. Yuan-Qin Min, et al. J Biol Chem. 2020 Jul 10;295(28):9691-9711. PMC7363118, F12
Automatic matches of the figure's words to Homo sapiens gene names (unchecked): MAVS, TRIM25, IRF3, TBK1

Caption: Proposed model for the interplays between RIG-I signaling and SFTSV infection. RIG-I, which is armed by most cell types, plays a major role in the recognition of SFTSV infection. First, viral RNAs (particularly 5′ppp RNAs) produced during SFTSV infection trigger RIG-I conformational change. Then RIG-I is able to be further activated by TRIM25-mediated Lys-63 ubiquitination of its CARD domains. Subsequently, fully activated RIG-I directs downstream kinase-transcription factor signaling cascades through the adaptor MAVS on mitochondria, resulting in expression of inflammatory cytokines, IFNs, and ISGs and establishment of the antiviral state. Therein, the expression of RLRs themselves is also up-regulated by the signaling pathway, leading to the formation of a positive regulation loop, which is likely exploited by the host cells to further facilitate the restriction of SFTSV infection. On the other hand, SFTSV has evolved more than one strategy to antagonize the antiviral signaling by its NSs protein and NSs-induced IBs. In addition to the sequestration of kinases TBK1/IKKε and hence inhibition of the kinase-IRF3 signaling, NSs can also specifically arrest TRIM25 (but not RIG-I) into viral IBs and deprive Lys-63 ubiquitination of RIG-I CARD domains, blocking the antiviral signaling at an early stage. TBK1, TANK-binding kinase 1; IKK, inhibitor of NF-κB kinase.
